Probable Way Vitamin D Affects Autism Spectrum Disorder: The Nitric Oxide Signaling Pathway
A Probable Way Vitamin D Affects Autism Spectrum Disorder: The Nitric Oxide Signaling Pathway. Bing Wang, et al. Front Psychiatry. 2022;13:908895. PMC9199365, F1

Schematic diagram of NO function in the brain. NO can relax vascular smooth muscle, thereby regulating cerebral blood flow. Arg is catalyzed by different NOS to generate NO under physiological and pathological conditions. NO activates soluble guanylate cyclase to produce cGMP which interacts with many intracellular proteins such as PKG. PKG leads to CREB phosphorylation which leads into transcriptional activation of different genes. NO, directly and indirectly, leads to S-nitrosylation (SNO) of many proteins and receptors. SNO of proteins can alter the receptor activity, protein-protein interaction and protein localization leading to alteration in signaling. Increased level of NO increases proxynitrite formation, tyrosine nitration of proteins, which ultimately may lead into cell death.
